# anoctamin-6
KEGG ortholog K19500
Symbol: ANO6, TMEM16F

Pathways:
Efferocytosis (map04148)

Diseases:
Scott syndrome (H01162)

Functional classification:
KEGG Orthology (KO) > Brite Hierarchies > Protein families: signaling and cellular processes > Ion channels
Ion channels > Chloride channels > Chloride channel, calcium-activated (CaCC)

Genes in model organisms:
Homo sapiens (human): ANO6
Mus musculus (house mouse): Ano6
Rattus norvegicus (rat): Ano6
Danio rerio (zebrafish): ano6

Cross-references:
GO: 0005229 0017128
TC: 1.A.17.1.4

References:
Yang H et al. TMEM16F forms a Ca2+-activated cation channel required for lipid scrambling in platelets during blood coagulation. Cell 151:111-22 (2012) doi:10.1016/j.cell.2012.07.036
